Relations of Homo sapiens ZNF768 in PhosphoSitePlus, through Pathway Commons

ZNF768 has its phosphorylation controlled by MTOR [PMID 15302935, 19413330, 20363803, 21406692, 21552520, 21659604 and 10 more].